Pathway figure: Highly dissociated biosynthetic pathway of andrimid
Paper: Gatekeeping versus Promiscuity in the Early Stages of the Andrimid Biosynthetic Assembly Line. Nathan A. Magarvey, et al. ACS Chem Biol. ;3(9):542-554. PMC2728764, F1

Caption: Highly dissociated biosynthetic pathway of andrimid. The early biosynthetic steps are emphasized. The polyunsaturated acyl chain is installed onto the phosphopantetheinyl (Ppant) arm of holo-AdmA (HS-AdmA) through the actions of a type II PKS. The resulting octatrienoyl-S-AdmA (blue) serves as substrate for the self-acylating transglutaminase homologue AdmF (yellow). (S)-β-Phe is synthesized from l-Phe by the MIO-containing aminomutase AdmH and is activated to the corresponding AMP-ester by the A domain AdmJ. AdmJ then installs (S)-β-Phe onto the Ppant arm of holo-AdmI (HS-AdmI), leading to the formation of (S)-β-Phe-S-AdmI (red). AdmF catalyzes the formation of an isopeptide bond between the octatrienoyl chain and the amine group of α-phenylalanine through the acylation of its active site cysteine (Cys90). The hybrid biosynthetic pathway proceeds through six T domains before final tailoring leads to the maturation of the final andrimid antibiotic.
